EC 2.8.1.7: cysteine desulfurase (BRENDA) (part 2 of 5)

Substrates and products:
- HapE is a bifunctional enzyme which has both the cysteine desulfurase activity to produce alanine and the cysteine desulfhydrase activity to produce pyruvate and hydrogen sulfide; Mycoplasma pneumoniae [Grosshennig 2016]
- IscS is essential for Fe-S cluster assembly in vivo; Escherichia coli [Hidese 2011]
- IscS is involved in the sulfuration of MoaD subunit; Escherichia coli [Zhang 2010]
- NFS1 acts as the sulfur donor for the C-terminal domain of MOCS3 protein (a cytosolic protein involved in molybdenum cofactor biosynthesis and tRNA thiolation); Homo sapiens [Marelja 2013]
- Nfs1 mediates assembly of the Fe-S cluster of both mitochondrial and cytosolic Fe-S proteins in the mitochondrial Fe-S assembly system; Saccharomyces cerevisiae [Hidese 2011]
- NifS specifically mobilizes sulfur for the iron-sulfur (Fe-S) cluster maturation of nitrogenase; Azotobacter vinelandii [Hidese 2011]
- cysteine desulfurase DndA catalyzes iron-sulfur cluster assembly by activation of apo-Fe DndC protein; Streptomyces lividans [You 2007]
- no substrate: L-cystine, L-selenocystine; Streptomyces lividans [You 2007]
- no substrates are L-cystine, L-selenocystine; Streptomyces lividans [You 2007]
- the enzyme is capable of donating the persulfide sulfur atoms to a variety of biosynthetic pathways for sulfur-containing biofactors, such as iron-sulfur clusters, thiamin, transfer RNA thionucleosides, biotin, and lipoic acid; Escherichia coli [Hidese 2011]
- L-cysteine + ? -> ? (in the presence of cysteine, IscSs ability to bind iron improves significantly); Escherichia coli [Wu 2008]
- L-cysteine + ? -> L-alanine + ? (catalyzes the elimination of S from L-cysteine to yield L-alanine and elemental sulfur or H2S, depending on whether or not a reducing agent is added to the reaction mixture, provides sulfur for the assembly of ironsulfur cluster); Acidithiobacillus ferrooxidans [Zeng 2007]
- L-cysteine + [enzyme]-cysteine -> L-alanine + [enzyme]-S-sulfanylcysteine; Synechocystis sp., Trypanosoma brucei, Bacillus subtilis, Escherichia coli, Saccharomyces cerevisiae, Azotobacter vinelandii, Helicobacter pylori, Arabidopsis thaliana, Streptomyces lividans, Homo sapiens [Behshad 2009, Poliak 2010, Hidese 2011, Turowski 2012, Chen 2012, Marelja 2013]
- L-cysteine + [enzyme]-cysteine -> L-alanine + [enzyme]-S-sulfanylcysteine (Cys364 residue is essential for activity toward L-cysteine but not toward L-selenocyteine); Escherichia coli [Mihara 2002b]
- L-cysteine + [enzyme]-cysteine -> L-alanine + [enzyme]-S-sulfanylcysteine (IscS transfers the sulfur atom from L-cysteine to the C-terminal thiocarboxylate of the MoaD subunit in vitro); Escherichia coli [Zhang 2010]
- L-cysteine + [enzyme]-cysteine -> L-alanine + [enzyme]-S-sulfanylcysteine (L-cysteine desulfuration requires a cysteine residue at the active site of the enzyme, but decomposition of L-selenocysteine and L-cysteine sufinic acid do not); Synechocystis sp. [Kato 2000]
- L-cysteine + [enzyme]-cysteine -> L-alanine + [enzyme]-S-sulfanylcysteine (catalyzes the conversion of cysteine to alanine and sulfane sulfur via the formation of a protein-bound cysteine persulfide intermediate on a conserved cysteine residue); Azotobacter vinelandii [Mihara 2002a]
- L-cysteine + [enzyme]-cysteine -> L-alanine + [enzyme]-S-sulfanylcysteine (intermediate is an enzyme-bound cysteinyl persulfide); Azotobacter vinelandii [Zheng 1994]
- L-cysteine + [enzyme]-cysteine -> L-alanine + [enzyme]-S-sulfanylcysteine (iscS has cysteine desulfurase activity and mobilizes sulfur from cysteine for the repair of the [4Fe-4S] cluster in apo-dihydroxyacid dehydratase); Escherichia coli [Mihara 2002a]
- L-cysteine + [enzyme]-cysteine IscS has a high affinity for L-cysteine; products: L-alanine + [enzyme]-S-sulfanylcysteine; Acidithiobacillus ferrooxidans [WU 2008]
- L-cysteine + [IscU]-cysteine -> L-alanine + [IscU]-S-sulfanylcysteine (each enzyme subunit binds an IscU molecule and transfers sulfane sulfur generated from the conversion of cysteine to alanine to the cluster ligand cysteines of IscU. The enzyme binds preferentially to and stabilizes the D state of apo-IscU); Escherichia coli [Kim 2012]
- L-cysteine + [SufU]-cysteine -> L-alanine + [SufU]-S-sulfanylcysteine; Bacillus subtilis, Bacillus subtilis PS832 [Selbach 2010]
- L-cysteine + [SufU]-cysteine -> L-alanine + [SufU]-S-sulfanylcysteine (the enzyme is able to reconstitute an Fe/S cluster on SufU); Bacillus subtilis [Albrecht 2011]
- L-cysteine + [ThiI]-cysteine -> L-alanine + [ThiI]-S-sulfanylcysteine; Escherichia coli [Hidese 2011]
- L-cysteine + acceptor -> L-alanine + S-sulfanyl-acceptor; Sulfobacillus acidophilus, Sulfobacillus acidophilus TPY [Wang 2017]
- L-cysteine + acceptor -> L-alanine + S-sulfanyl-acceptor (overall reaction); Escherichia coli, Chlamydia psittaci [Dunkle 2020, Wen 2019]
- L-cysteine + acceptor -> L-alanine + sulfide + ? (overall reaction, the enzyme shows a selenocysteine lyase activity approximately 280fold higher than its cysteine desulfurase activity. The desulfuration mechanism proposed for this enzyme seems to involve three different stages. At the beginning of the reaction, L-cysteine is quickly bound by the cofactor pyridoxal 5'-phosphate, shifting the UV-VIS spectrum of the enzyme. In this aldimine state, the L-cysteine sulfur atom is attacked by Cys384, resulting in persulfide formation. To regenerate the enzyme, this persulfide state must be resolved by transferring the sulphide to inorganic or organic acceptor molecules (accessory proteins, DTT or to other L-cysteine molecules)); Haloferax volcanii, Haloferax volcanii DSM 3757 [Zafrilla 2010]
- L-cysteine + c-ISCS -> L-alanine + c-ISCS-SSH; Homo sapiens [Li 2006]
- L-cysteine + c-IscU -> L-alanine + c-IscU-SSH; Escherichia coli [Adinolfi 2009]
- L-cysteine + CpNifS -> L-alanine + CpNifS-SSH; Arabidopsis thaliana [Ye 2006]
- L-cysteine + DndA -> L-alanine + DndA-SSH; Streptomyces lividans [You 2007]
- L-cysteine + enzyme-cysteine -> L-alanine + enzyme-S-sulfanylcysteine; Saccharomyces cerevisiae [Muhlenhoff 2004]
- L-cysteine + N,N-dimethyl-4-phenylenediamine -> L-alanine + N,N-dimethyl-4-phenylenediamine sulfate; Escherichia coli [Dai 2015]
- L-cysteine + RhdA -> L-alanine + RhdA-SSH (transfer of sulfur to rhodanese with formation of a covalent complex between IscS and RhdA); Escherichia coli [Forlani 2005]
- L-cysteine -> L-alanine + H2S; Nostoc sp. PCC 7120 = FACHB-418 [Banerjee 2017]
- L-cysteine -> L-alanine + H2S (product: or formation of elemental sulfur, depending of presence of a reducing agent in the reaction mixture); Acidithiobacillus ferrooxidans [Zeng 2007]
- L-cysteine -> L-alanine + sulfide (unlike other cysteine desulfurases the L-cysteine C-S-lyase from Synechocystis does not have a conserved cysteine residue at the active site); Synechocystis sp., Synechocystis sp. PCC6714 [Mihara 2002a]
- L-cysteine sulfinic acid + ? -> ? (cysteine desulfurase DndA catalyzes iron-sulfur cluster assembly by activation of apo-Fe DndC protein); Streptomyces lividans [You 2007]
- L-cysteine sulfinic acid + DndA -> ?; Streptomyces lividans [You 2007]
- L-cysteine sulfinic acid -> L-alanine + sulfite; Escherichia coli [Mihara 2000]
- L-cysteine sulfinic acid -> L-alanine + sulfite (L-cysteine desulfuration requires a cysteine residue at the active site of the enzyme, but decomposition of L-selenocysteine and L-cysteine sufinic acid do not); Synechocystis sp. [Kato 2000]
- L-cystine + Slr0077 -> pyruvate + Slr0077-SSH (cystine lyase of Slr0077); Synechocystis sp. [Kessler 2004]
- L-cystine -> ?; Synechocystis sp. [Kato 2000]
- L-selenocysteine + ? -> ?; Streptomyces lividans [You 2007]
- L-selenocysteine + DndA -> L-alanine + DndA-SSeH; Streptomyces lividans [You 2007]
- L-selenocysteine -> L-alanine + selenium; Escherichia coli, Azotobacter vinelandii, Synechocystis sp., Synechocystis sp. PCC6714, Dickeya chrysanthemi, Escherichia coli TG1, Arabidopsis thaliana [Mihara 2002a, Lima 2002, Lacourciere 1998, Loiseau 2003, Mihara 2000, Ye 2006]
- L-selenocysteine -> L-alanine + selenium (Cys364 residue is essential for activity toward L-cysteine but not toward L-selenocyteine); Escherichia coli [Mihara 2002b]
- L-selenocysteine -> L-alanine + selenium (L-cysteine desulfuration requires a cysteine residue at the active site of the enzyme, but decomposition of L-selenocysteine and L-cysteine sufinic acid do not); Synechocystis sp. [Kato 2000]
- L-selenocystine -> ?; Synechocystis sp. [Kato 2000]

Cofactors:
- pyridoxal 5'-phosphate; Escherichia coli, Azotobacter vinelandii, Arabidopsis thaliana, Bacteria, Synechocystis sp., Streptomyces lividans, Rhodobacter capsulatus, Acidithiobacillus ferrooxidans, Trypanosoma brucei, Saccharomyces cerevisiae, Bacillus subtilis, Homo sapiens, Haloferax volcanii, Lentinula edodes, Sulfobacillus acidophilus, Nostoc sp. PCC 7120 = FACHB-418 [Mihara 2002a, Cupp-Vickery 2003, Leon 2002, Frazzon 2003, Mihara 2002b, Tirupati 2004, Behshad 2004, You 2007, Neumann 2007, Zeng 2007, Behshad 2009, Poliak 2010, Zhang 2010, Adinolfi 2009, WU 2008, Pandey 2012, Selbach 2010, Albrecht 2011, Turowski 2012, Chen 2012, Marelja 2013, Kim 2012, Zafrilla 2010, Dai 2015, Singh 2013]
- pyridoxal 5'-phosphate; further papers [Pandey 2013, Blauenburg 2016, Liu 2015, Wang 2017, Banerjee 2017]
- pyridoxal 5'-phosphate (0.8 mol per monomer); Azotobacter vinelandii [Zheng 1993]
- pyridoxal 5'-phosphate (adding pyridoxal 5'-phosphate to IscS produces an enzyme that displays in vitro L-cysteine desulfurase activity); Archaeoglobus fulgidus [Yamanaka 2013]
- pyridoxal 5'-phosphate (dependent on); Bacillus subtilis, Escherichia coli, Saccharomyces cerevisiae, Azotobacter vinelandii, Helicobacter pylori [Hidese 2011, Kim 2013a]
- pyridoxal 5'-phosphate (recombinant protein possesses PLP-binding activity, catalytic activity requires pyridoxal 5'-phosphate); Chlamydia psittaci [Wen 2019]
- pyridoxal 5'-phosphate (the cofactor is covalently attached to the side chain amino group of Lys201 in a deep surface pocket via the formation of an internal aldimine Schiff base); Vibrio cyclitrophicus [Liu 2020]
- pyridoxamine 5'-phosphate (the enzyme contains pyridoxamine 5'-phosphate which is catalytically inactive in the cysteine desulfurase reaction, leading to a lack of cysteine desulfurase activity); Archaeoglobus fulgidus [Yamanaka 2013]

Metals and ions:
- Iron (Fe-S cluster); Acidithiobacillus ferrooxidans, Arabidopsis thaliana [Zeng 2007, Van Hoewyk 2007]
- Iron ([Fe-S] cluster); Klebsiella pneumoniae, Bacteria [Kiyasu 2000, Frazzon 2003]
- Iron ([Fe2-S2]ferredoxin); Synechocystis sp. [Kato 2000]
- Iron (a single [4Fe-4S] cluster per DndC monomer); Streptomyces lividans [You 2007]
- Iron (iron alone or iron together with sulfide binds to IscS to make IscS-iron or IscS-iron-sulfide complexes. The formation of such complexes allows the activity of IscS to be modulated effectively); Escherichia coli [Wu 2008]
- KCl (0-0.5 M KCl gives optimal activities at around 55-60°C. When the KCl concentration is increased to 2.5-3 M, this optimum temperature shifts to between 70-75°C); Haloferax volcanii [Zafrilla 2010]

Activators (+):
- SufE participates in allosteric regulation of the enzyme activity; Escherichia coli [Singh 2013]
- in presence of purified recombinant chloroplast protein CpSufE, Vmax value of cysteine desulfurase CpNifS increases over 40fold and the Km value towards cysteine decreases to half. CpSufE addition decreases the affinity of enzyme for selenocysteine, and a mutant CpSufE lacking the single cysteine is not able to stimulate CpNifS; Arabidopsis thaliana [Ye 2006]
- Anabaena sulfur acceptor E in the presence of the Anabaena sulfur acceptor E protein, the catalytic efficiency increases 10fold. For sulfur mobilization, the Anabaena sulfur acceptor E protein partners only SufS and not other cysteine desulfurases from Nostoc sp.; Nostoc sp. PCC 7120 = FACHB-418 [Banerjee 2017]
- dithiothreitol (activity is strongly dependent on the presence of dithiothreitol, with activity increasing up to 46% when the reductant is present in the reaction mixture. Concentrations higher than 5 mM cause an inhibitory effect); Haloferax volcanii [Zafrilla 2010]
- dithiothreitol (increase of enzyme activity at 50 mM); Synechocystis sp. [Kato 2000]
- frataxin (frataxin modulates isoform Nfs1m kinetics, increasing Vmax and decreasing the S0.5 value for L-cysteine); Arabidopsis thaliana [Turowski 2012]
- frataxin (frataxin or a mutant Fe-S scaffold protein (Isu1Sup) with frataxin-bypassing ability stimulates L-cysteine binding to the enzyme); Saccharomyces cerevisiae [Pandey 2013]
- IcsU (forms disulfide bonds with IcsS and stimulates its activity 6fold); Escherichia coli [Kurihara 2003]
- Isd11p (Isd11p is required for the cysteine desulfurase activity of Nfs1p); Saccharomyces cerevisiae [Pandey 2012]
- protein Isd11 (forms a stable complex with Nfs1, prone to aggregation in the absence of Isd11); Saccharomyces cerevisiae [Adam 2006]
- pyridoxal-5'-phosphate; Escherichia coli [Forlani 2005]
- pyruvate (increase of enzyme activity at 5 mM); Synechocystis sp. [Kato 2000]
- pyruvate (increases activity of CSD towards L-selenocysteine, but not towards L-cysteine); Escherichia coli [Mihara 2000]
- Suf protein family (SufE protein can stimulate up to 8fold, addition of the SufBCD complex further stimulates up to 32fold); Escherichia coli [Outten 2003]
- SufE (SufE protein can stimulate up to 8fold); Escherichia coli [Outten 2003]
- SufE (binding of SufE, a member of the SUF protein system, to SufS stimulates the cysteine desulfurase activity of SufS by 50fold); Escherichia coli, Dickeya chrysanthemi [Loiseau 2003]
- SufE protein (the enzyme requires the SufE partner protein to transfer the persulfide to the Fe-S cluster scaffold); Escherichia coli [Dai 2015]

Inhibitors (-):
- CyaYdoes not inhibit the desulfurase activity of Isc; Escherichia coli [Adinolfi 2009]
- desulfurase activity is gradually inhibited as the amount of iron and sulfide bound to IscS increases. When 2Fe-2S binds IscS, about 20% of the activity is inhibited, when 8Fe-8S adheres to IscS, about 70% of the activity is inhibited. Thus, the cell is able to modulate its desulfurase activity with the formation of an IscS-iron-sulfide complex; Escherichia coli [Wu 2008]
- exposure of cells to exogenous sources of NO does not alter Nfs1 expression; exposure of macrophages to exogenous sources of nitric oxide does not alter enzyme expression; Mus musculus [Canal 2007]
- the SufU C41A variant inhibits SufS in presence of native Suf, while the variants C66A and C128A do not show any competitive effect; Bacillus subtilis [Albrecht 2011]
- the preformed Nfs1p-Isd11p complex is more resistant to N-ethylmaleimide than the uncomplexed Nfs1p protein; Saccharomyces cerevisiae [Pandey 2012]
- 4-chloromercuribenzoate (preincubation dramatically inhibits enzyme activity); Azotobacter vinelandii [Zheng 1993]
- D-cycloserine (inhibitor of PLP-dependent enzymes, inhibits CPSIT_0959 protein catalytic activity); Chlamydia psittaci [Wen 2019]
- dithiothreitol (activity is strongly dependent on the presence of dithiothreitol, with activity increasing up to 46% when the reductant is present in the reaction mixture. Concentrations higher than 5 mM cause an inhibitory effect); Haloferax volcanii [Zafrilla 2010]
- Fe2+ (the low desulfurase activity is caused by the modification of IscS rather than by the formation of FeS in the solution); Escherichia coli [Wu 2008]
- interferon-gamma (downregulation of cysteine desulfurase and its protein partner IscU at both mRNA and protein level by stimulation of macrophages with interferon-gamma; the cysteine desulfurase Nfs1 and its scaffold protein partner IscU are down-regulated at both mRNA and protein levels when murine macrophages are physiologically stimulated with interferon-gamma); Mus musculus [Canal 2007]
- iodoacetamide (preincubation dramatically inhibits enzyme activity); Azotobacter vinelandii [Zheng 1993]
- K2TeO3 (mutant strains csdA::Kn, csdB::Kn, ascS::Kn); Escherichia coli [Rojas 2005]
- L-Allylglycine (irreversible inactivation); Azotobacter vinelandii [Zheng 1994]
- L-cysteine (above 0.5 mM); Haloferax volcanii [Zafrilla 2010]
- L-selenocysteine (inhibits desulfuration of L-cysteine); Azotobacter vinelandii [Lacourciere 1998]
- lipopolysaccharide (downregulation of enzyme at both mRNA and protein level by stimulation of macrophages with lipopolysaccharide. Lipopolysaccharide triggers a delayed decline of cysteine desulfurase protein and its protein partner IscU; LPS triggers a delayed decline of Nfs1, rather involving transcriptional events or mRNA instability, also the expression of IscU is down-regulated in LPS-stimulated macrophages); Mus musculus [Canal 2007]
- N-ethylmaleimide; Chlamydia psittaci [Wen 2019]
- N-ethylmaleimide (preincubation dramatically inhibits enzyme activity); Azotobacter vinelandii [Zheng 1993]
- N-iodoacetyl-N'-(5-sulfo-1-naphthyl)ethylenediamine up to 90% inhibition at 5 mM; Acidithiobacillus ferrooxidans [WU 2008]
- NaBH4 (inhibitor of PLP-dependent enzymes, inhibits CPSIT_0959 protein catalytic activity); Chlamydia psittaci [Wen 2019]
- Vinylglycine (irreversible inactivation); Azotobacter vinelandii [Zheng 1994]

Ki:
- 20 mM for allylglycine; Azotobacter vinelandii [Zheng 1994]

KM:
- 0.003 mM for [SufU]-cysteine (in 50 mM MOPS (pH 7.4), temperature not specified in the publication); Bacillus subtilis [Selbach 2010]
- 0.043 mM for L-cysteine (25°C, pH 7.4, presence of chloroplast protein CpSufE); Arabidopsis thaliana [Ye 2006]
- 0.05 mM for L-cysteine (wild-type, pH 8.0, temperature not specified in the publication); Escherichia coli [Dunkle 2020]
- 0.075 mM for L-cysteine; Azotobacter vinelandii [Zheng 1994]
- 0.075 mM for L-cysteine (mutant H55A, pH 8.0, temperature not specified in the publication); Escherichia coli [Dunkle 2020]
- 0.081 mM for L-cysteine (mutant E250A, pH 8.0, temperature not specified in the publication); Escherichia coli [Dunkle 2020]
- 0.086 mM for L-cysteine (in 50 mM MOPS (pH 7.4), temperature not specified in the publication); Bacillus subtilis [Selbach 2010]
- 0.095 mM for L-cysteine (mutant E96A, pH 8.0, temperature not specified in the publication); Escherichia coli [Dunkle 2020]
- 0.095 mM for L-cysteine (mutant R92A, pH 8.0, temperature not specified in the publication); Escherichia coli [Dunkle 2020]
- 0.1 mM for L-cysteine (25°C, pH 7.4); Arabidopsis thaliana [Ye 2006]
- 0.13 mM for L-selenocysteine (37°C); Azotobacter vinelandii [Lacourciere 1998]
- 0.28 mM for L-cysteine sulfinic acid (pH 7.5, 37°C, isoenzyme SsCsd2); Synechocystis sp. [Kato 2000]
- 0.36 mM for L-selenocysteine (pH 8.0, 37°C); Streptomyces lividans [You 2007]
- 0.43 mM for L-selenocysteine (pH 7.5, 37°C, isoenzyme SsCsd1); Synechocystis sp. [Kato 2000]
- 0.59 mM for L-selenocysteine (pH 7.5, 37°C, isoenzyme SsCsd2); Synechocystis sp. [Kato 2000]
- 1.1 mM for L-selenocysteine (pH 8, IcsS in the presence of pyruvate); Escherichia coli [Mihara 2000]
- 1.4 mM for L-selenocysteine (pH 8, CSD in the presence of pyruvate); Escherichia coli [Mihara 2000]
- 1.72 mM for L-cysteine (at pH 8.4 and 37°C); Lentinula edodes [Liu 2015]
- 17 mM for L-cysteine sulfinic acid (pH 7.5, 37°C, isoenzyme SsCsd1); Synechocystis sp. [Kato 2000]
- 190 mM for L-cysteine sulfinic acid (pH 8, IcsS in the presence of pyruvate); Escherichia coli [Mihara 2000]
- 2 mM for L-selenocysteine (pH 8, 37°C); Dickeya chrysanthemi [Loiseau 2003]
- 2.6 mM for L-selenocysteine (pH 8, CsdB in the presence of pyruvate); Escherichia coli [Mihara 2000]
- 2.9 mM for L-selenocysteine (25°C, pH 7.4); Arabidopsis thaliana [Ye 2006]
- 26 mM for L-cysteine sulfinic acid (pH 8, IcsS in the absence of pyruvate); Escherichia coli [Mihara 2000]
- 3.5 mM for L-cysteine sulfinic acid (pH 8, CSD in the presence of pyruvate); Escherichia coli [Mihara 2000]
- 30 mM for L-cysteine sulfinic acid (pH 8, CsdB in the presence of pyruvate); Escherichia coli [Mihara 2000]
- 39 mM for L-cysteine sulfinic acid (pH 8, CsdB in the absence of pyruvate); Escherichia coli [Mihara 2000]
- 4.17 mM for L-selenocysteine (25°C, pH 7.4, presence of chloroplast protein CpSufE); Arabidopsis thaliana [Ye 2006]
- 5.1 mM for L-cysteine (pH 8.0, 37°C); Streptomyces lividans [You 2007]

References:
[Kiyasu 2000] Kiyasu, T.; Asakura, A.; Nagahashi, Y.; Hoshino, T. Contribution of cysteine desulfurase (NifS protein) to the biotin synthase reaction of Escherichia coli (2000), J. Bacteriol., 182, 2879-2885.
[Mihara 2002a] Mihara, H.; Esaki, N. Bacterial cysteine desulfurases: their function and mechanisms (2002), Appl. Microbiol. Biotechnol., 60, 12-23.
[Cupp-Vickery 2003] Cupp-Vickery, J.R.; Urbina, H.; Vickery, L.E. Crystal structure of IscS, a cysteine desulfurase from Escherichia coli (2003), J. Mol. Biol., 330, 1049-1059.
[Lima 2002] Lima, C.D. Analysis of the E. coli NifS CsdB protein at 2.0 A reveals the structural basis for perselenide and persulfide intermediate formation (2002), J. Mol. Biol., 315, 1199-1208.
[Leon 2002] Leon, S.; Touraine, B.; Briat, J.F.; Lobreaux, S. The AtNFS2 gene from Arabidopsis thaliana encodes a NifS-like plastidial cysteine desulphurase (2002), Biochem. J., 366, 557-564.
[Frazzon 2003] Frazzon, J.; Dean, D.R. Formation of iron-sulfur clusters in bacteria: an emerging field in bioinorganic chemistry (2003), Curr. Opin. Chem. Biol., 7, 166-173.
[Kato 2000] Kato, S.; Mihara, H.; Kurihara, T.; Yoshimura, T.; Esaki, N. Gene cloning, purification, and characterization of two cyanobacterial NifS homologs driving iron-sulfur cluster formation (2000), Biosci. Biotechnol. Biochem., 64, 2412-2419.
[Lacourciere 1998] Lacourciere, G.M.; Stadtman, T.C. The NIFS protein can function as a selenide delivery protein in the biosynthesis of selenophosphate (1998), J. Biol. Chem., 273, 30921-30926.
[Loiseau 2003] Loiseau, L.; Ollagnier-de-Choudens, S.; Nachin, L.; Fontecave, M.; Barras, F. Biogenesis of Fe-S cluster by the bacterial Suf system: SufS and SufE form a new type of cysteine desulfurase (2003), J. Biol. Chem., 278, 38352-38359.
[Mihara 2002b] Mihara, H.; Fujii, T.; Kato, S.; Kurihara, T.; Hata, Y.; Esaki, N. Structure of external aldimine of Escherichia coli CsdB, an IscS/NifS homolog: implications for its specificity toward selenocysteine (2002), J. Biochem., 131, 679-685.
[Zheng 1993] Zheng, L.; White, R.H.; Cash, V.L.; Jack, R.F.; Dean, D.R. Cysteine desulfurase activity indicates a role for NIFS in metallocluster biosynthesis (1993), Proc. Natl. Acad. Sci. USA, 90, 2754-2758.
[Mihara 2000] Mihara, H.; Kurihara, T.; Yoshimura, T.; Esaki, N. Kinetic and mutational studies of three NifS homologs from Escherichia coli: mechanistic difference between L-cysteine desulfurase and L-selenocysteine lyase reactions (2000), J. Biochem., 127, 559-567.
[Outten 2003] Outten, F.W.; Wood, M.J.; Munoz, F.M.; Storz, G. The SufE protein and the SufBCD complex enhance SufS cysteine desulfurase activity as part of a sulfur transfer pathway for Fe-S cluster assembly in Escherichia coli (2003), J. Biol. Chem., 278, 45713-45719.
[Zheng 1994] Zheng, L.; White, R.H.; Cash, V.L.; Dean, D.R. Mechanism for the desulfurization of L-cysteine catalyzed by the nifS gene product (1994), Biochemistry, 33, 4714-4720.
[Kurihara 2003] Kurihara, T.; Mihara, H.; Kato, S.; Yoshimura, T.; Esaki, N. Assembly of iron-sulfur clusters mediated by cysteine desulfurases, IscS, CsdB and CSD, from Escherichia coli (2003), Biochim. Biophys. Acta, 1647, 303-309.
[Kessler 2004] Kessler, D. Slr0077 of Synechocystis has cysteine desulfurase as well as cystine lyase activity (2004), Biochem. Biophys. Res. Commun., 320, 571-577.
[Tirupati 2004] Tirupati, B.; Vey, J.L.; Drennan, C.L.; Bollinger, J.M.jr. Kinetic and structural characterization of Slr0077/SufS, the essential cysteine desulfurase from Synechocystis sp. PCC 6803 (2004), Biochemistry, 43, 12210-12219.
[Behshad 2004] Behshad, E.; Parkin, S.E.; Bollinger, J.M.jr. Mechanism of cysteine desulfurase Slr0387 from Synechocystis sp. PCC 6803: Kinetic analysis of cleavage of the persulfide intermediate by chemical reductants (2004), Biochemistry, 43, 12220-12226.
[Adam 2006] Adam, A.C.; Bornhövd, C.; Prokisch, H.; Neupert, W.; Hell, K. the Nfs1 interacting protein Isd11 has an essential role in Fe/S cluster biogenesis in mitochondria (2006), EMBO J., 25, 174-183.
[Forlani 2005] Forlani, F.; Cereda, A.; Freuer, A.; Nimtz, M.; Leimkühler, S.; Pagani, S. The cysteine-desulfurase IscS promotes the production of the rhodanese RhdA in the persulfurated form (2005), FEBS Lett., 579, 6786-6790.
[Muhlenhoff 2004] Muhlenhoff, U.; Balk, J.; Richhardt, N.; Kaiser, J.T.; Sipos, K.; Kispal, G.; Lill, R. Functional characterization of the eukaryotic cysteine desulfurase Nfs1p from Saccharomyces cerevisiae (2004), J. Biol. Chem., 279, 36906-36915.
[Rojas 2005] Rojas, D.M.; Vasquez, C.C. Sensitivity to potassium tellurite of Escherichia coli cells deficient in CSD, CsdB and IscS cysteine desulfurases (2005), Res. Microbiol., 156, 465-471.
[Canal 2007] Canal, F.; Fosset, C.; Chauveau, M.J.; Drapier, J.C.; Bouton, C. Regulation of the cysteine desulfurase Nfs1 and the scaffold protein IscU in macrophages stimulated with interferon-gamma and lipopolysaccharide (2007), Arch. Biochem. Biophys., 465, 282-292.
[You 2007] You, D.; Wang, L.; Yao, F.; Zhou, X.; Deng, Z. A novel DNA modification by sulfur: DndA is a NifS-like cysteine desulfurase capable of assembling DndC as an iron-sulfur cluster protein in Streptomyces lividans (2007), Biochemistry, 46, 6126-6133.
[Neumann 2007] Neumann, M.; Stoecklein, W.; Walburger, A.; Magalon, A.; Leimkuehler, S. Identification of a Rhodobacter capsulatus L-cysteine desulfurase that sulfurates the molybdenum cofactor when bound to XdhC and before its insertion into xanthine dehydrogenase (2007), Biochemistry, 46, 9586-9595.
[Zeng 2007] Zeng, J.; Zhang, Y.; Liu, Y.; Zhang, X.; Xia, L.; Liu, J.; Qiu, G. Expression, purification and characterization of a cysteine desulfurase, IscS, from Acidithiobacillus ferrooxidans (2007), Biotechnol. Lett., 29, 1983-1990.
[Li 2006] Li, K.; Tong, W.H.; Hughes, R.M.; Rouault, T.A. Roles of the mammalian cytosolic cysteine desulfurase, ISCS, and scaffold protein, ISCU, in iron-sulfur cluster assembly (2006), J. Biol. Chem., 281, 12344-12351.
[Ye 2006] Ye, H.; Abdel-Ghany, S.E.; Anderson, T.D.; Pilon-Smits, E.A.; Pilon, M. CpSufE activates the cysteine desulfurase CpNifS for chloroplastic Fe-S cluster formation (2006), J. Biol. Chem., 281, 8958-8969.
[Van Hoewyk 2007] Van Hoewyk, D.; Abdel-Ghany, S.E.; Cohu, C.M.; Herbert, S.K.; Kugrens, P.; Pilon, M.; Pilon-Smits, E.A. Chloroplast iron-sulfur cluster protein maturation requires the essential cysteine desulfurase CpNifS (2007), Proc. Natl. Acad. Sci. USA, 104, 5686-5691.
[Wu 2008] Wu, G.; Li, P.; Wu, X. Regulation of Escherichia coli IscS desulfurase activity by ferrous iron and cysteine (2008), Biochem. Biophys. Res. Commun., 374, 399-404.
[Behshad 2009] Behshad, E.; Bollinger, J.M. Kinetic analysis of cysteine desulfurase CD0387 from Synechocystis sp. PCC 6803: formation of the persulfide intermediate (2009), Biochemistry, 48, 12014-12023.
[Poliak 2010] Poliak, P.; Van Hoewyk, D.; Obornik, M.; Zikova, A.; Stuart, K.D.; Tachezy, J.; Pilon, M.; Lukes, J. Functions and cellular localization of cysteine desulfurase and selenocysteine lyase in Trypanosoma brucei (2010), FEBS J., 277, 383-393.
[Zhang 2010] Zhang, W.; Urban, A.; Mihara, H.; Leimkuehler, S.; Kurihara, T.; Esaki, N. IscS functions as a primary sulfur-donating enzyme by interacting specifically with MoeB and MoaD in the biosynthesis of molybdopterin in Escherichia coli (2010), J. Biol. Chem., 285, 2302-2308.
[Adinolfi 2009] Adinolfi, S.; Iannuzzi, C.; Prischi, F.; Pastore, C.; Iametti, S.; Martin, S.R.; Bonomi, F.; Pastore, A. Bacterial frataxin CyaY is the gatekeeper of iron-sulfur cluster formation catalyzed by IscS (2009), Nat. Struct. Mol. Biol., 16, 390-396.
[WU 2008] WU, A.; ZHANG, Y.; ZHENG, C.; DAI, Y.; LIU, Y.; ZENG, J.; GU, G.; LIU, J. Purification and enzymatic characteristics of cysteine desulfurase, IscS, in Acidithiobacillus ferrooxidans ATCC 23270 (2008), Trans. Nonferrous Met. Soc. China, 18, 1450-1457.
[Hidese 2011] Hidese, R.; Mihara, H.; Esaki, N. Bacterial cysteine desulfurases: versatile key players in biosynthetic pathways of sulfur-containing biofactors (2011), Appl. Microbiol. Biotechnol., 91, 47-61.
[Pandey 2012] Pandey, A.; Golla, R.; Yoon, H.; Dancis, A.; Pain, D. Persulfide formation on mitochondrial cysteine desulfurase: enzyme activation by a eukaryote-specific interacting protein and Fe-S cluster synthesis (2012), Biochem. J., 448, 171-187.
[Selbach 2010] Selbach, B.; Earles, E.; Dos Santos, P.C. Kinetic analysis of the bisubstrate cysteine desulfurase SufS from Bacillus subtilis (2010), Biochemistry, 49, 8794-8802.
[Yamanaka 2013] Yamanaka, Y.; Zeppieri, L.; Nicolet, Y.; Marinoni, E.N.; de Oliveira, J.S.; Odaka, M.; Dean, D.R.; Fontecilla-Camps, J.C. Crystal structure and functional studies of an unusual L-cysteine desulfurase from Archaeoglobus fulgidus (2013), Dalton Trans., 42, 3092-3099.
[Albrecht 2011] Albrecht, A.G.; Peuckert, F.; Landmann, H.; Miethke, M.; Seubert, A.; Marahiel, M.A. Mechanistic characterization of sulfur transfer from cysteine desulfurase SufS to the iron-sulfur scaffold SufU in Bacillus subtilis (2011), FEBS Lett., 585, 465-470.
[Kim 2013a] Kim, J.H.; Frederick, R.O.; Reinen, N.M.; Troupis, A.T.; Markley, J.L. [2Fe-2S]-Ferredoxin binds directly to cysteine desulfurase and supplies an electron for iron-sulfur cluster assembly but is displaced by the scaffold protein or bacterial frataxin (2013), J. Am. Chem. Soc., 135, 8117-8120.
[Turowski 2012] Turowski, V.R.; Busi, M.V.; Gomez-Casati, D.F. Structural and functional studies of the mitochondrial cysteine desulfurase from Arabidopsis thaliana (2012), Mol. Plant, 5, 1001-1010.
[Chen 2012] Chen, F.; Zhang, Z.; Lin, K.; Qian, T.; Zhang, Y.; You, D.; He, X.; Wang, Z.; Liang, J.; Deng, Z.; Wu, G. Crystal structure of the cysteine desulfurase DndA from Streptomyces lividans which is involved in DNA phosphorothioation (2012), PLoS ONE, 7, e36635.
[Marelja 2013] Marelja, Z.; Mullick Chowdhury, M.; Dosche, C.; Hille, C.; Baumann, O.; Loehmannsroeben, H.G.; Leimkuehler, S. The L-cysteine desulfurase NFS1 is localized in the cytosol where it provides the sulfur for molybdenum cofactor biosynthesis in humans (2013), PLoS ONE, 8, e60869.
[Kim 2012] Kim, J.H.; Tonelli, M.; Markley, J.L. Disordered form of the scaffold protein IscU is the substrate for iron-sulfur cluster assembly on cysteine desulfurase (2012), Proc. Natl. Acad. Sci. USA, 109, 454-459.
[Zafrilla 2010] Zafrilla, B.; Martinez-Espinosa, R.M.; Esclapez, J.; Perez-Pomares, F.; Bonete, M.J. SufS protein from Haloferax volcanii involved in Fe-S cluster assembly in haloarchaea (2010), Biochim. Biophys. Acta, 1804, 1476-1482.
[Dai 2015] Dai, Y.; Kim, D.; Dong, G.; Busenlehner, L.S.; Frantom, P.A.; Outten, F.W. SufE D74R substitution alters active site loop dynamics to further enhance SufE interaction with the SufS cysteine desulfurase (2015), Biochemistry, 54, 4824-4833.
[Singh 2013] Singh, H.; Dai, Y.; Outten, F.W.; Busenlehner, L.S. Escherichia coli SufE sulfur transfer protein modulates the SufS cysteine desulfurase through allosteric conformational dynamics (2013), J. Biol. Chem., 288, 36189-36200.
[Pandey 2013] Pandey, A.; Gordon, D.M.; Pain, J.; Stemmler, T.L.; Dancis, A.; Pain, D. Frataxin directly stimulates mitochondrial cysteine desulfurase by exposing substrate-binding sites, and a mutant Fe-S cluster scaffold protein with frataxin-bypassing ability acts similarly (2013), J. Biol. Chem., 288, 36773-36786.
[Grosshennig 2016] Grosshennig, S.; Ischebeck, T.; Gibhardt, J.; Busse, J.; Feussner, I.; Stuelke, J. Hydrogen sulfide is a novel potential virulence factor of Mycoplasma pneumoniae: characterization of the unusual cysteine desulfurase/desulfhydrase HapE (2016), Mol. Microbiol., 100, 42-54.
[Blauenburg 2016] Blauenburg, B.; Mielcarek, A.; Altegoer, F.; Fage, C.D.; Linne, U.; Bange, G.; Marahiel, M.A. Crystal structure of Bacillus subtilis cysteine desulfurase SufS and its dynamic interaction with frataxin and scaffold protein SufU (2016), PLoS ONE, 11, e0158749.
[Liu 2015] Liu, Y.; Lei, X.Y.; Chen, L.F.; Bian, Y.B.; Yang, H.; Ibrahim, S.A.; Huang, W. A novel cysteine desulfurase influencing organosulfur compounds in Lentinula edodes (2015), Sci. Rep., 5, 10047.
[Wang 2017] Wang, Y.; Liu, Q.; Zhou, H.; Chen, X. Expression, purification and function of cysteine desulfurase from Sulfobacillus acidophilus TPY isolated from deep-sea hydrothermal vent (2017), 3 Biotech, 7, 360 .
[Dunkle 2020] Dunkle, J.; Bruno, M.; Frantom, P. Structural evidence for a latch mechanism regulating access to the active site of SufS-family cysteine desulfurases (2020), Acta Crystallogr. Sect. D, 76, 291-301 .
[Banerjee 2017] Banerjee, M.; Chakravarty, D.; Ballal, A. Molecular basis of function and the unusual antioxidant activity of a cyanobacterial cysteine desulfurase (2017), Biochem. J., 474, 2435-2447 .
[Wen 2019] Wen, Y.; Chen, Y.; Li, L.; Xu, M.; Tan, Y.; Li, Y.; Wang, C.; Chen, Q.; Kuang, X.; Wu, Y. Localization and characterization of a putative cysteine desulfurase in Chlamydia psittaci (2019), J. Cell. Biochem., 120, 4409-4422 .
[Liu 2020] Liu, L.; Jiang, S.; Xing, M.; Chen, C.; Lai, C.; Li, N.; Liu, G.; Wu, D.; Gao, H.; Hong, L.; Tan, P.; Chen, S.; Deng, Z.; Wu, G.; Wang, L. Structural analysis of an L-cysteine desulfurase from an Ssp DNA phosphorothioation system (2020), mBio, 11, e00488 .